Reaction: 2-hydroxy-6-oxoocta-2,4,7-trienoate formylhydrolase
KEGG reaction R05362

## Equation
2-Hydroxy-6-oxoocta-2,4,7-trienoate + H2O <=> 2-Hydroxy-2,4-pentadienoate + Acrylic acid

## Compounds
* H2O (C00001, H2O)
* Acrylic acid (C00511, C3H4O2)
* 2-Hydroxy-2,4-pentadienoate (C00596, C5H6O3)
* 2-Hydroxy-6-oxoocta-2,4,7-trienoate (C07087, C8H8O4)

## Substrate-product pairs
* 2-Hydroxy-2,4-pentadienoate / 2-Hydroxy-6-oxoocta-2,4,7-trienoate (RC00753)
* Acrylic acid / 2-Hydroxy-6-oxoocta-2,4,7-trienoate (RC01337)

## Pathways
* Styrene degradation (map00643)
* Metabolic pathways (map01100)
* Microbial metabolism in diverse environments (map01120)
* Degradation of aromatic compounds (map01220)

## Enzymes
* 2-hydroxymuconate-6-semialdehyde hydrolase (EC 3.7.1.9)

## Orthologs
* 2-hydroxymuconate-semialdehyde hydrolase (dmpD, xylF, K10216)
